(R)-pantothenate biosynthesis in Clostridium botulinum (strain Kyoto / Type A2)

Class: Cofactor biosynthesis

Sub-pathway: (R)-pantoate from 3-methyl-2-oxobutanoate
Step 1 of 2: 3-methyl-2-oxobutanoate hydroxymethyltransferase, gene panB (CLM_0505), UniProt C1FS97, EC 2.1.2.11
  (6R)-5,10-methylene-5,6,7,8-tetrahydrofolate + 3-methyl-2-oxobutanoate + H2O = 2-dehydropantoate + (6S)-5,6,7,8-tetrahydrofolate [RHEA:11824]
  Cofactors: Mg(2+)
  Location: Cytoplasm
  Evidence for the pathway: by sequence model

Sub-pathway: (R)-pantothenate from (R)-pantoate and beta-alanine
Step 1 of 1: Pantothenate synthetase, gene panC (CLM_0504), UniProt C1FS96, EC 6.3.2.1
  (R)-pantoate + beta-alanine + ATP = (R)-pantothenate + AMP + diphosphate + H(+) [RHEA:10912]
  Location: Cytoplasm
  Function: Catalyzes the condensation of pantoate with beta-alanine in an ATP-dependent reaction via a pantoyl-adenylate intermediate.
  Evidence for the pathway: by sequence model
